# HPCAL1 (hippocalcin like 1)

Organism: Homo sapiens
Source: PhosphoSitePlus regulatory sites

Modified sites with a known effect (1):
- T149 phosphorylation: ESTPEKRtDKIFRQM | domain EF-hand_7 | process: carcinogenesis, inhibited; autophagy, induced; cell growth, inhibited | PMID 35403545

Protein type: Calcium-binding
UniProt: P37235
